decanedioyl-CoA (cpd40695) in ModelSEED biochemistry

formula C31H47N7O19P3S, charge -5; SMILES CC(C)(COP(=O)([O-])OP(=O)([O-])OC[C@H]1O[C@@H](n2cnc3c(N)ncnc32)[C@H](O)[C@@H]1OP(=O)([O-])[O-])[C@@H](O)C(=O)NCCC(=O)NCCSC(=O)CCCCCCCCC(=O)[O-]; InChIKey JZXNELIZHJCEFA-PVMJKYSESA-I

Synonyms: 3'-phosphonatoadenosine 5'-{3-[(3R)-4-{[3-({2-[(3-carboxylatononanoyl)sulfanyl]ethyl}amino)-3-oxopropyl]amino}-3-hydroxy-2,2-dimethyl-4-oxobutyl] diphosphate}; decanedioyl-coenzyme A(5-)

ChEBI 76316

Formed in:
- CoA + 3-oxododecanedioyl-CoA <=> Acetyl-CoA + decanedioyl-CoA (rxn50939)
- ATP + CoA + sebacate <=> PPi + AMP + decanedioyl-CoA (rxn51140)
Consumed in:
- O2 + decanedioyl-CoA => H2O2 + (2E)-decenedioyl-CoA (rxn50940)
- Sulfur-Acceptors + decanedioyl-CoA <=> 2 H+ + Donor-H2 + (2E)-decenedioyl-CoA (rxn51145)
- H2O + decanedioyl-CoA => CoA + H+ + sebacate (rxn51207)